3-Hydroxy-5,9,17-trioxo-4,5:9,10-disecoandrosta-1(10),2-dien-4-oate (cpd02941) in ModelSEED biochemistry

formula C19H23O6, charge -1, mass 347.0; SMILES C/C(=C\C=C(/O)C(=O)[O-])C(=O)CC[C@@H]1C(=O)CC[C@]2(C)C(=O)CC[C@@H]12; InChIKey HRJXKKSJPNWKCP-UNXDAHLPSA-M

Synonyms: (1E,2Z)-3-hydroxy-5,9,17-trioxo-4,5:9,10-disecoandrosta-1 (10),2-dien-4-oate; (1E,2Z)-3-Hydroxy-5,9,17-trioxo-4,5:9,10-disecoandrosta-1(10),2-dien-4-oate; (1E,2Z)-3-hydroxy-5,9,17-trioxo-4,5:9,10-disecoandrosta-1(10),2-dien-4-oate; (2Z,4E)-2-hydroxy-5-methyl-8-[(3aS,4S,7aS)-7a-methyl-1,5-dioxooctahydro-1H-inden-4-yl]-6-oxoocta-2,4-dienoate; 4,5-9,10-diseco-3-hydroxy-5,9,17-trioxoandrosta-1(10),2-diene-4-oate; 4,5-9,10-diseco-3-hydroxy-5,9,17-trioxoandrosta-1(10),2-diene-4-oic acid; 4,9-DSHA; 8-[(3a-methyl-3,6-dioxo-2,3a,4,5,7,7a-hexahydro-1H-inden-7-yl)]- 2-hydroxy-5-methyl-6-oxo-octa-2,4-dienoic acid

KEGG C04844; MetaCyc 3-HYDROXY-5917-TRIOXO-45910-DISECOA; ChEBI 63690

Formed in:
- O2 + 3,4-Dihydroxy-9,10-secoandrosta-1,3,5(10)-triene-9,17-dione => H+ + 3-Hydroxy-5,9,17-trioxo-4,5:9,10-disecoandrosta-1(10),2-dien-4-oate (rxn03152, EC 1.13.11.25)
Consumed in:
- H2O + 3-Hydroxy-5,9,17-trioxo-4,5:9,10-disecoandrosta-1(10),2-dien-4-oate => H+ + 3-[(3aS,4S,7aS)-7a-Methyl-1,5-dioxo-octahydro-1H-inden-4-yl]propanoate + (2Z,4Z)-2-Hydroxyhexa-2,4-dienoate (rxn16721, EC 3.7.1.17)
- H2O + 3-Hydroxy-5,9,17-trioxo-4,5:9,10-disecoandrosta-1(10),2-dien-4-oate => H+ + 2-Hydroxy-cis-hex-2,4-dienoate + 3-[(3aS,4S,7aS)-7a-Methyl-1,5-dioxo-octahydro-1H-inden-4-yl]propanoate (rxn50047)